Reaction: Argtyrval [side 1] = Argtyrval [side 2]
Mass and charge balanced. Transport between compartments.
Compounds:
- Argtyrval (MNXM744635; biggM:argtyrval), C20H33N6O5, charge 1, SMILES CC(C)[C@@H](NC(=O)[C@H](CC1=CC=C(O)C=C1)NC(=O)[C@H](N)CCCNC(N)=[NH2+])C(=O)O

The same reaction in each source database:
- BiGG: Argtyrval [model boundary] = Argtyrval [extracellular]

Names: Exchange of ArgtyrVal

Source identifiers: BiGG EX_argtyrval_e
MetaNetX MNXR156700
